EC 3.4.11.7: glutamyl aminopeptidase (BRENDA) (part 2 of 5)
Reaction: release of N-terminal glutamate (and to a lesser extent aspartate) from a peptide

David, C.; Bischoff, L.; Meudal, H.; Mothe, A.; De Mota, N.; DaNascimento, S.; Llorens-Cortes, C.; Fournie-Zaluski, M.C.; Roques, B.P. Investigation of subsite preferences in aminopeptidase A (EC 3.4.11.7) led to the design of the first highly potent and selective inhibitors of this enzyme (1999), J. Med. Chem., 42, 5197-5211.
Organisms: Mus musculus
Protein: Enpep (P16406)
Substrates and products: L-Glu-2-naphthylamide + H2O -> L-Glu + 2-naphthylamine; the S1' subsite is hydrophobic whereas the S2' subsite recognizes preferentially negatively charged residues derived from aspartic acid
Inhibitors (-): [[(2R,3R)-3-amino-2-sulfhydryl-5-sulfonate]pentanoyl]-D-Ile-Asp-OH; [[(2R,3R)-3-amino-2-sulfhydryl-5-sulfonate]pentanoyl]-Ile-3-sulfoalanine-OH; [[(2R,3R)-3-amino-2-sulfhydryl-5-sulfonate]pentanoyl]-Ile-Asp-OH; [[(2R,3R)-3-amino-2-sulfhydryl-5-sulfonate]pentanoyl]-Ile-D-Asp-OH; [[(2R,3R)-3-amino-2-sulfhydryl-5-sulfonate]pentanoyl]-Ile-NH2; [[(2R,3R)-3-amino-2-sulfhydryl-5-sulfonate]pentanoyl]-Ile-OH; [[(2R,3R)-3-amino-2-sulfhydryl-5-sulfonate]pentanoyl]-Tyr-Asp-OH; [[(2R,3R)-3-amino-2-sulfhydryl-5-sulfonate]pentanoyl]-Tyr-homosulfoalanine-OH; [[(2R,3R)-3-amino-5-carboxylate-2-sulfhydryl]pentanoyl]-Ile-Asp-OH; [[(2R,3R)-3-amino-5-phosphonate-2-sulfhydryl]pentanoyl]-Ile-Asp-OH; [[(2R,3S)-3-amino-2-sulfhydryl-5-sulfonate]pentanoyl]-Ile-Asp-OH; [[(2R,3S)-3-amino-5-carboxylate-2-sulfhydryl]pentanoyl]-Ile-Asp-OH; [[(2RS,3RS)-3-amino2-sulfhydryl-5-sulfamoyl]pentane]-Ile-Asp-OH; [[(2RS,3RS)-3-amino2-sulfhydryl-5-sulfamoyl]pentanoyl]-Ile-Asp-OH; [[(2RS,3RS)-3-amino2-sulfhydryl-5-sulfamoyl]pentanoyl]-Tyr-Asp-OH; [[(2S,3R)-3-amino-2-sulfhydryl-5-sulfonate]pentanoyl]-D-Ile-Asp-OH; [[(2S,3R)-3-amino-2-sulfhydryl-5-sulfonate]pentanoyl]-Ile-3-sulfoalanine-OH; [[(2S,3R)-3-amino-2-sulfhydryl-5-sulfonate]pentanoyl]-Ile-Asp-OH; [[(2S,3R)-3-amino-2-sulfhydryl-5-sulfonate]pentanoyl]-Ile-D-Asp-OH; [[(2S,3R)-3-amino-2-sulfhydryl-5-sulfonate]pentanoyl]-Ile-NH2; [[(2S,3R)-3-amino-2-sulfhydryl-5-sulfonate]pentanoyl]-Ile-OH; [[(2S,3R)-3-amino-2-sulfhydryl-5-sulfonate]pentanoyl]-Tyr-Asp-OH; [[(2S,3R)-3-amino-2-sulfhydryl-5-sulfonate]pentanoyl]-Tyr-homosulfoalanine-OH; [[(2S,3R)-3-amino-5-carboxylate-2-sulfhydryl]pentanoyl]-Ile-Asp-OH; [[(2S,3R)-3-amino-5-phosphonate-2-sulfhydryl]pentanoyl]-Ile-Asp-OH; [[(2S,3S)-3-amino-2-sulfhydryl-5-sulfonate]pentanoyl]-Ile-Asp-OH; [[(2S,3S)-3-amino-5-carboxylate-2-sulfhydryl]pentanoyl]-Ile-Asp-OH
Ki: 0.0000032 mM for [[(2S,3R)-3-amino-2-sulfhydryl-5-sulfonate]pentanoyl]-Ile-Asp-OH (pH 7.3, 37°C); 0.00000356 mM for [[(2S,3R)-3-amino-5-carboxylate-2-sulfhydryl]pentanoyl]-Ile-Asp-OH (pH 7.3, 37°C); 0.0000036 mM for [[(2S,3R)-3-amino-2-sulfhydryl-5-sulfonate]pentanoyl]-Ile-3-sulfoalanine-OH (pH 7.3, 37°C); 0.0000043 mM for [[(2S,3R)-3-amino-2-sulfhydryl-5-sulfonate]pentanoyl]-Tyr-Asp-OH (pH 7.3, 37°C); 0.00000536 mM for [[(2S,3R)-3-amino-2-sulfhydryl-5-sulfonate]pentanoyl]-Ile-D-Asp-OH (pH 7.3, 37°C); 0.0000093 mM for [[(2S,3R)-3-amino-2-sulfhydryl-5-sulfonate]pentanoyl]-Tyr-homosulfoalanine-OH (pH 7.3, 37°C); 0.000012 mM for [[(2S,3R)-3-amino-5-phosphonate-2-sulfhydryl]pentanoyl]-Ile-Asp-OH (pH 7.3, 37°C); 0.000013 mM for [[(2S,3S)-3-amino-5-carboxylate-2-sulfhydryl]pentanoyl]-Ile-Asp-OH (pH 7.3, 37°C); 0.0000147 mM for [[(2S,3R)-3-amino-2-sulfhydryl-5-sulfonate]pentanoyl]-D-Ile-Asp-OH (pH 7.3, 37°C); 0.000015 mM for [[(2S,3R)-3-amino-2-sulfhydryl-5-sulfonate]pentanoyl]-Ile-Asp-OH (pH 7.3, 37°C); 0.000016 mM for [[(2R,3S)-3-amino-5-carboxylate-2-sulfhydryl]pentanoyl]-Ile-Asp-OH (pH 7.3, 37°C); 0.00002 mM for [[(2S,3S)-3-amino-2-sulfhydryl-5-sulfonate]pentanoyl]-Ile-Asp-OH (pH 7.3, 37°C); 0.000027 mM for [[(2R,3R)-3-amino-2-sulfhydryl-5-sulfonate]pentanoyl]-Tyr-Asp-OH (pH 7.3, 37°C); 0.00004 mM for [[(2S,3R)-3-amino-2-sulfhydryl-5-sulfonate]pentanoyl]-Ile-OH (pH 7.3, 37°C); 0.00005 mM for [[(2R,3S)-3-amino-2-sulfhydryl-5-sulfonate]pentanoyl]-Ile-Asp-OH (pH 7.3, 37°C); 0.000051 mM for [[(2RS,3RS)-3-amino2-sulfhydryl-5-sulfamoyl]pentane]-Ile-Asp-OH (pH 7.3, 37°C); 0.000053 mM for [[(2R,3R)-3-amino-2-sulfhydryl-5-sulfonate]pentanoyl]-Ile-Asp-OH (pH 7.3, 37°C); 0.0000733 mM for [[(2R,3R)-3-amino-2-sulfhydryl-5-sulfonate]pentanoyl]-Tyr-homosulfoalanine-OH (pH 7.3, 37°C); 0.00008 mM for [[(2RS,3RS)-3-amino2-sulfhydryl-5-sulfamoyl]pentanoyl]-Ile-Asp-OH (pH 7.3, 37°C); 0.0000833 mM for [[(2R,3R)-3-amino-2-sulfhydryl-5-sulfonate]pentanoyl]-Ile-3-sulfoalanine-OH (pH 7.3, 37°C); 0.000145 mM for [[(2S,3R)-3-amino-2-sulfhydryl-5-sulfonate]pentanoyl]-Ile-NH2 (pH 7.3, 37°C); 0.00015 mM for [[(2RS,3RS)-3-amino2-sulfhydryl-5-sulfamoyl]pentanoyl]-Tyr-Asp-OH (pH 7.3, 37°C); 0.000267 mM for [[(2R,3R)-3-amino-5-carboxylate-2-sulfhydryl]pentanoyl]-Ile-Asp-OH (pH 7.3, 37°C); 0.000283 mM for [[(2R,3R)-3-amino-2-sulfhydryl-5-sulfonate]pentanoyl]-Ile-D-Asp-OH (pH 7.3, 37°C); 0.000292 mM for [[(2R,3R)-3-amino-2-sulfhydryl-5-sulfonate]pentanoyl]-D-Ile-Asp-OH (pH 7.3, 37°C); 0.00047 mM for [[(2R,3R)-3-amino-2-sulfhydryl-5-sulfonate]pentanoyl]-Ile-Asp-OH (pH 7.3, 37°C); 0.00091 mM for [[(2R,3R)-3-amino-5-phosphonate-2-sulfhydryl]pentanoyl]-Ile-Asp-OH (pH 7.3, 37°C); 0.0012 mM for [[(2R,3R)-3-amino-2-sulfhydryl-5-sulfonate]pentanoyl]-Ile-OH (pH 7.3, 37°C); 0.0042 mM for [[(2R,3R)-3-amino-2-sulfhydryl-5-sulfonate]pentanoyl]-Ile-NH2 (pH 7.3, 37°C)

O-Wang, J.; Copper, M.D. Aminopeptidase A (2004), Handbook of Proteolytic Enyzmes (2nd Edition), 1, 299-303.
Organisms: Cavia porcellus
Substrates and products: the enzyme catalyzes the hydrolysis of N-(alpha-L-glutamyl)- moieties more efficiently than the hydrolysis of alpha-L-aspartyl derivatives; N-(alpha-L-glutamyl)-4-nitroanilide + H2O -> L-glutamic acid + 4-nitroaniline; N-(alpha-L-glutamyl)-beta-naphthylamide + H2O -> L-glutamic acid + beta-naphthylamine
Metals and ions: Ca2+ (activates)
Inhibitors (-): 1,10-phenanthroline; Cd2+ (complete inhibition at 1 mM); Cu2+ (complete inhibition at 1 mM); EC33 (specific inhibition); EDTA; EGTA; Hg2+ (complete inhibition at 1 mM); Ni2+ (complete inhibition at 1 mM); RB150 (selective and specific prodrug of the enzyme inhibitor EC33, inhibits the enzyme given i.v. to rats); Zn2+ (complete inhibition at 1 mM)
Localisation: cytoplasm (the enzyme has cytosolic and transmembrane regions); membrane (the enzyme has cytosolic and transmembrane regions)
Source tissue: enterocyte (intestinal, brush border); kidney (brush border); broad tissue distribution
Molecular weight: 45000-400000 Da (dependent on the tissue source and purification method)
pH optimum: 7.2 (approximately)
Temperature optimum: 37 °C (assay at)
Names used: acidic alpha-aminopeptidase; aminopeptidase A; angiotensinase A; APA; aspartate aminopeptidase; Ca2+-activated glutamate aminopeptidase; EAP; glutamyl aminopeptidase; membrane aminopeptidase II

Iturrioz, X.; Reaux-Le Goazigo, A.; Llorens-Cortes, C. Aminopeptidase inhibitors as anti-hypertensive drugs (2004), Aminopetidases in Biology and Disease (Hooper, N. M. ; Lendaechel, U. , eds. ) Springer, 2, 229-250.
Organisms: Homo sapiens, Mus musculus, Sus scrofa, Rattus norvegicus
Protein: WKY rats [Rattus norvegicus]
Reaction and mechanism: release of N-terminal glutamate (and to a lesser extent aspartate) from a peptide (active site structure and organization) [Homo sapiens, Rattus norvegicus, Sus scrofa]; release of N-terminal glutamate (and to a lesser extent aspartate) from a peptide (active site structure and organization, modeling, residues Glu352, Glu386, Tyr471, and Glu408 are important in catalysis) [Mus musculus]
Natural substrates and products: angiotensin III + H2O => angiotensin IV + Arg (the enzyme is involved in regulation of blood pressure in the renin-angiotensin system in the brain causing hypertension) [Mus musculus, Homo sapiens, Rattus norvegicus, Sus scrofa]; the enzyme catalyses the hydrolysis of N-terminal glutamic or aspartic acid residues from regulatory peptides, the enzyme is involved in metabolism of angiotensin II and angiotensin III in the brain, overview [Mus musculus, Homo sapiens, Rattus norvegicus, Sus scrofa]
Substrates and products: angiotensin I + H2O -> ? (cleavage only in vitro) [Mus musculus, Homo sapiens, Rattus norvegicus, Sus scrofa]; angiotensin II + H2O => Asp + angiotensin III (i.e. Asp-Arg-Val-Tyr-Ile-His-Pro-Phe; product: i.e. Arg-Val-Tyr-Ile-His-Pro-Phe) [Mus musculus, Homo sapiens, Rattus norvegicus, Sus scrofa]; cholecystokinin-8 + H2O -> ? (cleavage only in vitro) [Mus musculus, Homo sapiens, Rattus norvegicus, Sus scrofa]; substrate specificity, overview, the enzyme catalyses the hydrolysis of N-terminal glutamic or aspartic acid residues from regulatory peptides [Mus musculus, Homo sapiens, Rattus norvegicus, Sus scrofa]; N-(alpha-L-Ala-L-Leu-L-Lys-Arg)-2-naphthylamide + H2O -> ? [Mus musculus, Homo sapiens, Rattus norvegicus, Sus scrofa]; N-(alpha-L-aspartylyl)-2-naphthylamide + H2O -> L-aspartic acid + 2-naphthylamine [Mus musculus, Homo sapiens, Rattus norvegicus, Sus scrofa]; N-(alpha-L-glutamyl)-2-naphthylamide + H2O -> L-glutamic acid + 2-naphthylamine [Mus musculus, Homo sapiens, Rattus norvegicus, Sus scrofa]
Metals and ions: Ca2+ (activates, best at 1 mM, substrate-specific activation) [Mus musculus, Homo sapiens, Rattus norvegicus, Sus scrofa]; Zn2+ (zinc-metallopeptidase, the enzyme contains the zinc-binding motif HEXXH) [Homo sapiens, Rattus norvegicus, Sus scrofa]; Zn2+ (zinc-metallopeptidase, the enzyme contains the zinc-binding motif HEXXH residues 385-389 with catalytically important Glu386) [Mus musculus]
Inhibitors (-): amastatin (inhibits the enzyme and blocks the metabolism of brain angiotensin II and III) [Homo sapiens, Mus musculus, Rattus norvegicus, Sus scrofa]; bestatin (inhibits the enzyme and blocks the metabolism of brain angiotensin II and III) [Homo sapiens, Mus musculus, Rattus norvegicus, Sus scrofa]; Ca2+ (substrate-specific inhibition, overview) [Homo sapiens, Mus musculus, Rattus norvegicus, Sus scrofa]; Cd2+ [Homo sapiens, Mus musculus, Rattus norvegicus, Sus scrofa]; Cu2+ [Homo sapiens, Mus musculus, Rattus norvegicus, Sus scrofa]; EC33 (highly selective APA inhibitor) [Homo sapiens, Mus musculus, Rattus norvegicus, Sus scrofa]; Hg2+ [Homo sapiens, Mus musculus, Rattus norvegicus, Sus scrofa]; Ni2+ [Homo sapiens, Mus musculus, Rattus norvegicus, Sus scrofa]; Zn2+ [Homo sapiens, Mus musculus, Rattus norvegicus, Sus scrofa]
Localisation: membrane (bound, type II integral membrane protein, the enzyme contains an ectodomain) [Mus musculus, Homo sapiens, Rattus norvegicus, Sus scrofa]
Source tissue: adrenal gland [Homo sapiens]; B-lymphocyte (immature B-lineage cell) [Mus musculus, Homo sapiens, Rattus norvegicus, Sus scrofa]; bile duct [Homo sapiens]; bone marrow [Mus musculus, Homo sapiens, Rattus norvegicus, Sus scrofa]; brain (pericyte) [Mus musculus, Homo sapiens, Rattus norvegicus, Sus scrofa]; brain (pericyte and almost all structures, hyperactive in RAS and SHR, distribution overview) [Rattus norvegicus]; epididymis (basement membrane) [Homo sapiens]; epithelium [Homo sapiens]; gall bladder epithelium [Homo sapiens]; heart [Homo sapiens]; hepatocyte [Homo sapiens]; liver (bile canaliculi) [Homo sapiens]; lung [Homo sapiens]; ovary (theca interna) [Homo sapiens]; pancreas (interlobular ducts) [Homo sapiens]; pericyte (brain) [Mus musculus, Homo sapiens, Rattus norvegicus, Sus scrofa]; placenta (syncytiotrophoblast cells) [Homo sapiens]; syncytiotrophoblast [Homo sapiens]; thymus (stromal cells of the cortex) [Homo sapiens]
Post-translational modification: glycoprotein (N-linked glycans) [Mus musculus, Homo sapiens, Rattus norvegicus, Sus scrofa]
Variants: construction of active site residue mutants [Mus musculus]
Subunits: dimer (2 * 120000-185000, SDS-PAGE) [Mus musculus, Homo sapiens, Sus scrofa]; dimer (three-dimensional structure determination and analysis, modeling) [Rattus norvegicus]; monomer (three-dimensional structure determination and analysis, modeling) [Rattus norvegicus]; three-dimensional structure determination and analysis, modeling [Homo sapiens, Sus scrofa]; three-dimensional structure determination and analysis, modeling, the enzyme contains a short N-terminal cytoplasmic domain of 17 amino acid residues, a transmembrane domain of 22 amino acid residues, and a large extracellular domain of 906 amino acid residues in cluding the active and the zinc-binding site [Mus musculus]
Molecular weight: 250000-300000 Da [Sus scrofa]
Cloning: gene APA, DNA and amino acid sequence determination and analysis [Homo sapiens, Rattus norvegicus, Sus scrofa]; gene APA, DNA and amino acid sequence determination and analysis, genetic organization and structure [Mus musculus]
Application: drug development (the enzyme is a target for design of specific inhibitors) [Mus musculus, Homo sapiens, Rattus norvegicus, Sus scrofa]
Names used: aminopeptidase A [Mus musculus, Homo sapiens, Rattus norvegicus, Sus scrofa]; APA [Mus musculus, Homo sapiens, Rattus norvegicus, Sus scrofa]; BP1/6C3 [Mus musculus, Homo sapiens, Rattus norvegicus, Sus scrofa]; the enzyme belongs to the zinc-metallopeptidase family of zincins [Mus musculus, Homo sapiens, Rattus norvegicus, Sus scrofa]

Banegas, I.; Prieto, I.; Alba, F.; Vives, F.; Araque, A.; Segarra, A.B.; Duran, R.; de Gasparo, M.; Ramirez, M. Angiotensinase activity is asymmetrically distributed in the amygdala, hippocampus and prefrontal cortex of the rat (2005), Behav. Brain Res., 156, 321-326.
Organisms: Rattus norvegicus
Natural substrates and products: angiotensin II + H2O -> Asp + angiotensin III (aspartyl aminopeptidase and several other aminopeptidases, i.e. angiotensinases, are involved in angiotensin II and cholecystokinin, CCK, metabolism, angiotensin II is the principal effector of the renin-angiotensin-system, RAS, which induces vasoconstriction and increases sodium and water retention thereby leading to increased blood pressure)
Substrates and products: angiotensin II + H2O -> Asp + angiotensin III (i.e. Asp-Tyr-Arg-Val-Tyr-Ile-His-Pro-Phe; product: i.e. Tyr-Arg-Val-Tyr-Ile-His-Pro-Phe)
Localisation: membrane (membrane-bound aspartyl aminopeptidase)
Source tissue: amygdala; brain (bilateral distribution of aminopeptidases in stress-related areas, overview); brain cortex (prefrontal); hippocampus (predominantly right hemisphere)
Names used: angiotensinase; GluAP; glutamyl-AP; membrane-bound aspartyl-AP

Mitsui, T.; Nomura, S.; Itakura, A.; Mizutani, S. Role of aminopeptidases in the blood pressure regulation (2004), Biol. Pharm. Bull., 27, 768-771.
Organisms: Rattus norvegicus
Natural substrates and products: angiotensin II + H2O -> Asp + angiotensin III (angiotensin II is the principal effector of the renin-angiotensin-system, RAS, which induces vasoconstriction and increases sodium and water retention thereby leading to increased blood pressure); administration of purified enzyme into hypertensive rats leads to a decrease in blood pressure, while enzyme inhibition increases blood pressure
Substrates and products: angiotensin II + H2O -> Asp + angiotensin III (i.e. Asp-Tyr-Arg-Val-Tyr-Ile-His-Pro-Phe; product: i.e. Tyr-Arg-Val-Tyr-Ile-His-Pro-Phe)
Inhibitors (-): amastatin (an APA inhibitor, enzyme inhibition leads to increased blood pressure)
Names used: aminopeptidase A; APA

Harata, T.; Ando, H.; Iwase, A.; Nagasaka, T.; Mizutani, S.; Kikkawa, F. Localization of angiotensin II, the AT1 receptor, angiotensin-converting enzyme, aminopeptidase A, adipocyte-derived leucine aminopeptidase, and vascular endothelial growth factor in the human ovary throughout the menstrual cycle (2006), Fertil. Steril., 86, 433-439.
Organisms: Homo sapiens
Source tissue: ovary (enzyme expression during the menstrual cycle, overview); pericyte (high enzyme concentration)
Names used: aminopeptidase A; APA

Adang, M.J. Aminopeptidase A (2004), Handbook of Proteolytic Enzymes (2nd Edition), 1, 299-303.
Organisms: Mus musculus
Protein: Enpep (P16406)
Natural substrates and products: the enzyme is involved in angiotensin metabolism
Substrates and products: the enzyme catalyzes the hydrolysis of N-(alpha-L-glutamyl)- moieties more efficiently than the hydrolysis of alpha-L-aspartyl derivatives; N-(alpha-L-glutamyl)-4-nitroanilide + H2O -> L-glutamic acid + 4-nitroaniline; N-(alpha-L-glutamyl)-beta-naphthylamide + H2O -> L-glutamic acid + beta-naphthylamine
Metals and ions: Ca2+ (activates)
Inhibitors (-): 1,10-phenanthroline; Cd2+ (complete inhibition at 1 mM); Cu2+ (complete inhibition at 1 mM); EC33 (specific inhibition); EDTA; EGTA; Hg2+ (complete inhibition at 1 mM); Ni2+ (complete inhibition at 1 mM); RB150 (selective and specific prodrug of the enzyme inhibitor EC33, inhibits the enzyme given i.v. to rats); Zn2+ (complete inhibition at 1 mM)
Localisation: cytoplasm (the enzyme has cytosolic and transmembrane regions); membrane (the enzyme has cytosolic and transmembrane regions)
Source tissue: brain; enterocyte (intestinal, brush border); hypothalamus; kidney (brush border); broad tissue distribution
Molecular weight: 45000-400000 Da (dependent on the tissue source and purification method)
pH optimum: 7.2 (approximately)
Temperature optimum: 37 °C (assay at)
Cloning: BP-1/6C3 antigen, gene ENPEP, full-length DNA and amino acid sequence determination and analysis, genetic structure, determination of 5'-flanking regions, promoter sequence, and DNA-binding motifs for transcription factors, overview, transient or stable expression of recombinant enzyme with transmembrane regions or cytoplasmic regions by human interleukin 4 leader sequence in COS-7 cells
Purification: recombinant enzyme from COS-7 cells by BP-1 antibody affinity chromatography
Names used: acidic alpha-aminopeptidase; aminopeptidase A; angiotensinase A; APA; aspartate aminopeptidase; BP-1/6C3 antigen; Ca2+-activated glutamate aminopeptidase; EAP; glutamyl aminopeptidase; membrane aminopeptidase II

Adang, M.J. Aminopeptidase A (2004), Handbook of Proteolytic Enzymes (Barrett, J. ; Rawlings, N. D. ; Woessner, J. F. , eds) Academic Press, 2nd. Ed. 1, 299-303.
Organisms: Rattus norvegicus
Substrates and products: the enzyme catalyzes the hydrolysis of N-(alpha-L-glutamyl)- moieties more efficiently than the hydrolysis of alpha-L-aspartyl derivatives; N-(alpha-L-glutamyl)-4-nitroanilide + H2O -> L-glutamic acid + 4-nitroaniline; N-(alpha-L-glutamyl)-beta-naphthylamide + H2O -> L-glutamic acid + beta-naphthylamine
Metals and ions: Ca2+ (activates)
Inhibitors (-): 1,10-phenanthroline; Cd2+ (complete inhibition at 1 mM); Cu2+ (complete inhibition at 1 mM); EC33 (specific inhibition); EDTA; EGTA; Hg2+ (complete inhibition at 1 mM); Ni2+ (complete inhibition at 1 mM); RB150 (selective and specific prodrug of the enzyme inhibitor EC33, inhibits the enzyme given i.v. to rats); Zn2+ (complete inhibition at 1 mM)
Localisation: cytoplasm (the enzyme has cytosolic and transmembrane regions); membrane (the enzyme has cytosolic and transmembrane regions)
Source tissue: brain; enterocyte (intestinal, brush border); hypothalamus; kidney (brush border); broad tissue distribution
Molecular weight: 45000-400000 Da (dependent on the tissue source and purification method)
pH optimum: 7.2 (approximately)
Temperature optimum: 37 °C (assay at)
Names used: acidic alpha-aminopeptidase; aminopeptidase A; angiotensinase A; APA; aspartate aminopeptidase; Ca2+-activated glutamate aminopeptidase; EAP; glutamyl aminopeptidase; membrane aminopeptidase II

Niven, G.W. Glutamyl aminopeptidase (Lactococcus) (2004), Handbook of Proteolytic Enzymes (Barrett, J. ; Rawlings, N. D. ; Woessner, J. F. , eds) Academic Press, 2nd. Ed. 1, 965-968.
Organisms: Lactococcus lactis, Leuconostoc mesenteroides, Streptococcus agalactiae, Streptococcus mutans, Streptococcus pneumoniae, Streptococcus pyogenes, Streptococcus suis
Protein: ssp. cremoris, formerly Streptococcus cremoris [Lactococcus lactis]
Natural substrates and products: potential biological functions, overview [Lactococcus lactis, Streptococcus pneumoniae, Streptococcus pyogenes, Leuconostoc mesenteroides, Streptococcus agalactiae, Streptococcus mutans, Streptococcus suis]
Substrates and products: Asp-Ala + H2O -> Asp + Ala (74% of the activity with Glu-Ala) [Lactococcus lactis]; Glu-Ala + H2O -> Glu + Ala (high activity) [Lactococcus lactis]; the enzyme removes N-terminal Glu, Asp, and to a lesser extent also Ser residues from peptide substrates [Streptococcus pneumoniae, Streptococcus pyogenes, Leuconostoc mesenteroides, Streptococcus agalactiae, Streptococcus mutans, Streptococcus suis]; the enzyme removes N-terminal Glu, Asp, and to a lesser extent also Ser residues from peptide substrates, no activity with Glu-substrate with a blocked N-terminus [Lactococcus lactis]; Ser-Ala + H2O -> Ser + Ala (less than 2% of the activity with Glu-Ala) [Lactococcus lactis]
Metals and ions: Co2+ (activates) [Lactococcus lactis, Streptococcus pneumoniae, Streptococcus pyogenes, Leuconostoc mesenteroides, Streptococcus agalactiae, Streptococcus mutans, Streptococcus suis]; metallopeptidase [Lactococcus lactis, Streptococcus pneumoniae, Streptococcus pyogenes, Leuconostoc mesenteroides, Streptococcus agalactiae, Streptococcus mutans, Streptococcus suis]
Inhibitors (-): EDTA [Lactococcus lactis, Leuconostoc mesenteroides, Streptococcus agalactiae, Streptococcus mutans, Streptococcus pneumoniae, Streptococcus pyogenes, Streptococcus suis]; Zn2+ [Lactococcus lactis, Leuconostoc mesenteroides, Streptococcus agalactiae, Streptococcus mutans, Streptococcus pneumoniae, Streptococcus pyogenes, Streptococcus suis]
KM: 0.21 mM for Asp-Ala [Lactococcus lactis]; 0.28 mM for Glu-Ala [Lactococcus lactis]; 27.3 mM for Ser-Ala [Lactococcus lactis]
Localisation: possibly membrane-associated at the cell surface [Lactococcus lactis, Streptococcus pneumoniae, Streptococcus pyogenes, Leuconostoc mesenteroides, Streptococcus agalactiae, Streptococcus mutans, Streptococcus suis]
pH optimum: 8 (approximately) [Lactococcus lactis, Streptococcus pneumoniae, Streptococcus pyogenes, Leuconostoc mesenteroides, Streptococcus agalactiae, Streptococcus mutans, Streptococcus suis]
Temperature optimum: 50-65 °C [Lactococcus lactis, Streptococcus pneumoniae, Streptococcus pyogenes, Leuconostoc mesenteroides, Streptococcus agalactiae, Streptococcus mutans, Streptococcus suis]
Thermal stability: 50 °C (120 min, purified enzyme, stable) [Lactococcus lactis]; 70 °C (60 min, purified enzyme, stable, 54% remaining activity after 120 min) [Lactococcus lactis]
Purification: native enzyme 634fold and 144fold from strain NCDO 607, 727fold from strain NCDO 712, and 387fold from strain NCDO1968 [Lactococcus lactis]
Names used: aminopeptidase A [Lactococcus lactis]; GAP [Lactococcus lactis]; glutamyl aminopeptidase (Lactococcus) [Lactococcus lactis, Streptococcus pneumoniae, Streptococcus pyogenes, Leuconostoc mesenteroides, Streptococcus agalactiae, Streptococcus mutans, Streptococcus suis]; the enzyme belongs to peptidase family M42 [Lactococcus lactis, Streptococcus pneumoniae, Streptococcus pyogenes, Leuconostoc mesenteroides, Streptococcus agalactiae, Streptococcus mutans, Streptococcus suis]; PepA [Lactococcus lactis]

Fricke, B.; Aurich, H. Periplasmic aminopeptidases in Acinetobacter calcoaceticus and Pseudomonas aeruginosa (1993), J. Basic Microbiol., 33, 291-299.
Organisms: Acinetobacter calcoaceticus, Acinetobacter calcoaceticus 69-V, Pseudomonas aeruginosa
Protein: 69-V [Acinetobacter calcoaceticus, Acinetobacter calcoaceticus 69-V]; PAO1 [Pseudomonas aeruginosa]
Substrates and products: Glu-p-nitroanilide + H2O -> Glu + p-nitroaniline [Pseudomonas aeruginosa, Acinetobacter calcoaceticus, Acinetobacter calcoaceticus 69-V]
Specific activity: 9.88 µmol/min/mg (1 mM Glu-p-nitranilide in 0.05 M Tris/HCl, pH 7.5) [Acinetobacter calcoaceticus]
Localisation: periplasm [Pseudomonas aeruginosa, Acinetobacter calcoaceticus]
Molecular weight: 200000 Da (gel filtration) [Pseudomonas aeruginosa, Acinetobacter calcoaceticus]
Names used: GAP [Pseudomonas aeruginosa, Acinetobacter calcoaceticus]

Rozenfeld, R.; Muller, L.; El Messari, S.; Llorens-Cortes, C. The C-terminal domain of aminopeptidase A is an intramolecular chaperone required for the correct folding, cell surface expression, and activity of this monozinc aminopeptidase (2004), J. Biol. Chem., 279, 43285-43295.
Organisms: Mus musculus
Natural substrates and products: angiotensin II + H2O -> Asp + angiotensin III (the enzyme is responsible for the convertion of angiotensin II into angiotensin III in the brain); The C-terminal domain of aminopeptidase A is an intramolecular chaperone required for the correct folding, cell surface expression, and activity of the enzyme
Substrates and products: angiotensin II + H2O -> Asp + angiotensin III (i.e. Asp-Tyr-Arg-Val-Tyr-Ile-His-Pro-Phe; product: i.e. Tyr-Arg-Val-Tyr-Ile-His-Pro-Phe); N-(alpha-L-glutamyl)-4-nitroanilide + H2O -> L-glutamic acid + 4-nitroaniline
Metals and ions: Ca2+ (activates); Zn2+ (monozinc aminopeptidase, binds to the catalytic site)
Inhibitors (-): glutamate phosphonic acid
Localisation: membrane (integral, cell surface); deletion of the C-terminal domain abolishes the maturation and enzymatic activity of the N-terminal domain, which remains in the endoplasmic reticulum bound to calnexin as unfolded protein
Source tissue: brain; kidney (the enzyme's ectodomain is cleaved in the kidney in to an N-terminal fragment, corresponding to the zinc metallopeptidase domain, and a C-terminal fragment)
Post-translational modification: glycoprotein; enzyme maturation, folding, and trafficking, overview; proteolytic modification (the enzyme's ectodomain is cleaved in the kidney in to an N-terminal fragment, corresponding to the zinc metallopeptidase domain, and a C-terminal fragment)
Subunits: the C-terminal domain is required for enzyme maturation, N-terminal domain activation, and cell surface localization, deletion of the C-terminal domain abolishes the maturation and enzymatic activity of the N-terminal domain, which remains in the endoplasmic reticulum bound to calnexin as unfolded protein
pH optimum: 7.4 (assay at)
Temperature optimum: 37 °C (assay at)
Cloning: expression of His-tagged or FLAG-tagged wild-type enzyme, and of isolated His- or FLAG-tagged N-terminal, and HA-tagged C-terminal domain in CHO-K1 cells and AtT-20 cells, expression in trans of the separate C- and N-terminal domains rescues enzyme functions, overview
Names used: aminopeptidase A; APA

Goto, Y.; Hattori, A.; Ishii, Y.; Mizutani, S.; Tsujimoto, M. Enzymatic properties of aminopeptidase A: regulation of its enzymatic activity by calcium and angiotensin IV (2006), J. Biol. Chem., 281, 23503-23513.
Organisms: Homo sapiens
Natural substrates and products: angiotensin II + H2O -> Asp + angiotensin III (angiotensin is the most active compound of the renin-angiotensin-system, RAS, involved in regulation of blood pressure in the brain); cholecystokinin-8 + H2O -> ? (i.e. CCK8); chromogranin A + H2O -> ?; neurokinin B + H2O -> ?
Substrates and products: angiotensin II + H2O -> Asp + angiotensin III (i.e. Asp-Tyr-Arg-Val-Tyr-Ile-His-Pro-Phe; product: i.e. Tyr-Arg-Val-Tyr-Ile-His-Pro-Phe); angiotensin III + H2O -> ? + angiotensin IV (i.e. Tyr-Arg-Val-Tyr-Ile-His-Pro-Phe, low activity in absence of Ca2+); Asp-4-methylcoumaryl-7-amide + H2O -> Asp + 7-amino-4-methylcoumarin (low activity in absence and presence of Ca2+); cholecystokinin-8 + H2O -> Asp + YMGWMDF-NH2 (i.e. CCK8 or DYMGWMDF-NH2); chromogranin A + H2O -> Glu + EEEEMAVVPQGLFRG-NH2 (i.e. EEEEEMAVVPQGLFRG-NH2); Gln-4-methylcoumaryl-7-amide + H2O -> Gln + 7-amino-4-methylcoumarin (low activity in absence and presence of Ca2+); Glu-4-methylcoumaryl-7-amide + H2O -> Glu + 7-amino-4-methylcoumarin (low activity in absence of Ca2+); kallidin + H2O -> Lys + bradykinin (i.e. Lys-bradykinin or KRPPGFSPFR, the reaction is performed only in absence of Ca2+; product: i.e. RPPGFSPFR); substrate specificity in presence or absence of Ca2+; neurokinin B + H2O -> Asp + MHDFFVGLM-NH2 (i.e. DMHDFFVGLM-NH2)
Metals and ions: Ca2+ (activates activity with some substrates, decreases activity with other substrates, required for activity with Asp-/Glu-substrates, regulatory function and influence on substrate specificity); Zn2+ (zinc-metallopeptidase, inhibits the activity with Glu- and Gln-substrates)
Inhibitors (-): 1,10-phenanthroline (IC50 is 0.06 mM); amastatin (IC50 is 157 nM); angiotensin II (competitive against Glu-4-methylcoumaryl-7-amide, IC50 is 0.065 mM in presence of Ca2+); angiotensin III (competitive against Glu-4-methylcoumaryl-7-amide); angiotensin IV (competitive feedback inhibition, negative regulatory function in absence or presence of Ca2+; IC50 is 0.010 mM); bradykinin; Ca2+ (inhibits activity with Gln-substrate, regulatory function and influence on substrate specificity); cholecystokinin-8 (competitive against Glu-4-methylcoumaryl-7-amide, IC50 is 0.024 mM in presence of Ca2+); chromogranin A (competitive against Glu-4-methylcoumaryl-7-amide, IC50 is 0.049 mM in presence of Ca2+); E64 (slight inhibition at 1 mM); kallidin (competitive against Glu-4-methylcoumaryl-7-amide); leupeptin (slight inhibition at 1 mM); Met-enkephalin; Mg2+ (inhibits the activity with Glu-substrate moderately); Mn2+ (inhibits the activity with Glu-substrate moderately); inhibitory effects of peptide hormones on enzyme activity in presence or absence of Ca2+, overview, no or poor inhibition by 4-(amidinophenyl)-methanesulfonyl fluoride, pepstatin, and bestatin; Neurokinin A; neurokinin B (competitive against Glu-4-methylcoumaryl-7-amide,IC50 is 0.060 mM in presence of Ca2+); parathyroid hormone residues 69-84; Substance P; Zn2+ (zinc-metallopeptidase, inhibits the activity with Glu- and Gln-substrates)
IC50: 0.000157 mM for amastatin (IC50 is 157 nM); 0.01 mM for angiotensin IV (IC50 is 0.010 mM); 0.024 mM for cholecystokinin-8 (competitive against Glu-4-methylcoumaryl-7-amide, IC50 is 0.024 mM in presence of Ca2+); 0.049 mM for chromogranin A (competitive against Glu-4-methylcoumaryl-7-amide, IC50 is 0.049 mM in presence of Ca2+); 0.06 mM for neurokinin B (competitive against Glu-4-methylcoumaryl-7-amide,IC50 is 0.060 mM in presence of Ca2+); 0.06 mM for 1,10-phenanthroline (IC50 is 0.06 mM); 0.065 mM for angiotensin II (competitive against Glu-4-methylcoumaryl-7-amide, IC50 is 0.065 mM in presence of Ca2+)
KM: kinetics and substrate specificity in presence or absence of Ca2+; 0.4 mM for Glu-4-methylcoumaryl-7-amide (recombinant enzyme, pH 7.5, 37°C, in presence of 1 mM Ca2+); 0.6 mM for Gln-4-methylcoumaryl-7-amide (recombinant enzyme, pH 7.5, 37°C, in absence of Ca2+); 1.2 mM for Glu-4-methylcoumaryl-7-amide (recombinant enzyme, pH 7.5, 37°C, in absence of Ca2+); 1.4 mM for Asp-4-methylcoumaryl-7-amide (recombinant enzyme, pH 7.5, 37°C, in presence of 1 mM Ca2+); 2.3 mM for Asp-4-methylcoumaryl-7-amide (recombinant enzyme, pH 7.5, 37°C, in absence of Ca2+); 7.1 mM for Gln-4-methylcoumaryl-7-amide (recombinant enzyme, pH 7.5, 37°C, in presence of 1 mM Ca2+)
kcat: 2.8 s-1 for Asp-4-methylcoumaryl-7-amide (recombinant enzyme, pH 7.5, 37°C, in absence of Ca2+); 9.5 s-1 for Gln-4-methylcoumaryl-7-amide (recombinant enzyme, pH 7.5, 37°C, in absence of Ca2+); 12.2 s-1 for Asp-4-methylcoumaryl-7-amide (recombinant enzyme, pH 7.5, 37°C, in presence of 1 mM Ca2+); 13.3 s-1 for Glu-4-methylcoumaryl-7-amide (recombinant enzyme, pH 7.5, 37°C, in absence of Ca2+); 14.1 s-1 for Gln-4-methylcoumaryl-7-amide (recombinant enzyme, pH 7.5, 37°C, in presence of 1 mM Ca2+); 33.3 s-1 for Glu-4-methylcoumaryl-7-amide (recombinant enzyme, pH 7.5, 37°C, in presence of 1 mM Ca2+)
Localisation: membrane (type II membrane-bound enzyme, membrane-spanning)
Source tissue: brain
Post-translational modification: glycoprotein
Subunits: dimer
pH optimum: 7
pH range: pH-profile, recombinant enzyme
Temperature optimum: 37 °C (assay at)
Cloning: expression of soluble C-terminally His-tagged enzyme, possessing an N-terminal human trypsin II signal peptide, in Spodoptera frugiperda Sf9 insect cells using the baculovirus transfection system
Purification: recombinant soluble enzyme His-tagged from Sf9 insect cells to homogeneity by ultrafiltration, dialysis, anion exchange and cobalt affinity chromatography
Names used: aminopeptidase A; APA; the enzyme belongs to the M1 family